Pathway figure: H+-ATPase (V-ATPase): from proton pump to signaling complex in health and disease
Paper: The H+-ATPase (V-ATPase): from proton pump to signaling complex in health and disease. Amity F. Eaton, et al. Am J Physiol Cell Physiol. 2021 Mar 1;320(3):C392-C414. PMC8294626, F8
Text mining of the figure suggests these Homo sapiens genes: LRP6, LRP5, ATP6AP2, EN2, AXIN2, CTNNB1

Caption: Notch/Wnt signaling pathways. Notch signaling is initiated by ligand binding to Notch receptor (1) leading to receptor endocytosis (2). The receptor is cleaved by γ-secretase in a V-ATPase-dependent manner (3) allowing the cytoplasmic domain to translocate to the nucleus (4) and activate target genes (5). Inhibition of V-ATPase-mediated acidification with bafilomycin blocks this process. Furthermore, V-ATPase-dependent lysosomal degradation of the receptor decreases Notch signaling. Wnt signaling is initiated by Wnt ligand binding to the Frizzled and low-density lipoprotein (LRP) receptors (1) leading to internalization of the receptors into V-ATPase-containing endosomes where they associate with the V-ATPase via the ATP6AP2 accessory protein (2). A multiprotein signaling pathway then inhibits a “destruction complex” that normally degrades β-catenin, leading to an increase in cytoplasmic accumulation and translocation of β-catenin to the nucleus (3), where it activates target genes (4). Created with BioRender.com.
